Possible Homo sapiens genes, matched automatically to the figure's text: CYP2R1, CYP24A1, PTH, CYP27B1, FGF23

Caption: Vitamin D metabolic pathway. The production of 1,25(OH)2D3 in the kidney is under stringent control by PTH, 1,25(OH)2D3, FGF23/klotho and low dietary calcium and phosphate.
Paper: New Developments in Our Understanding of Vitamin Metabolism, Action and Treatment. Sylvia Christakos, et al. Metabolism. ;98:112-120. PMC6814307, Fig. 1
Pathway figure: Vitamin D metabolic pathway
